Organism: Mus musculus
Source: CORUM 5.0

Subunits:
Smc1b
Ss18l1

Complex: Cohesin complex, incomplete (Smc1b, Ss18I1)